MNXR205404: reaction in the MetaNetX namespace

Reaction: (S)-carnitine + (13Z)-eicosenoyl-CoA = Eicosenoylcarnitine(7) + CoA
Mass and charge balanced.

The same reaction in each source database:
- VMH HMR_2681: L-Carnitine + 13Z-Eicosenoyl Coenzyme A => Coenzyme A + Eicosenoylcarnitine(7)
- VMH HMR_2683: L-Carnitine + 13Z-Eicosenoyl Coenzyme A => Coenzyme A + Eicosenoylcarnitine(7)
- VMH HMR_2844: L-Carnitine + 13Z-Eicosenoyl Coenzyme A => Coenzyme A + Eicosenoylcarnitine(7)
